Therapeutic Targets for Management of Periodontitis and Diabetes
Therapeutic Targets for Management of Periodontitis and Diabetes. Corneliu Sima, et al. Curr Pharm Des. ;22(15):2216-2237. PMC4854768, Fig. (7)

RvE1 is synthesized through neutrophil-endothelial cell crosstalk from EPA. Endothelial cells produces an RvE1 intermediate, 18R-hydroxy-EPA, through the 15-LOX pathway (either a 15-LOX or an acetylated COX-2 by aspirin). The leukocyte processes 18R-hydroxy-EPA through the 5-LOX pathway to produce RvE1, the final active mediator that is released to act locally having a short half-life. Synthetic RvE1, which has a longer half-life, inhibited neutrophil infiltration in different disease models including peritonitis, colitis, acute lung injury, asthma and periodontal disease. It also promoted molecular pathways characteristic to the resolution phase of inflammation.
